Pathway: betaine biosynthesis via choline pathway
Organism: Pseudomonas fluorescens (strain Pf0-1)

Class: Amine and polyamine biosynthesis

Regulator: HTH-type transcriptional regulator BetI, gene betI (Pfl01_5242), UniProt Q3K5H5
  Function: Repressor involved in the biosynthesis of the osmoprotectant glycine betaine. It represses transcription of the choline transporter BetT and the genes of BetAB involved in the synthesis of glycine betaine (By similarity).

Sub-pathway: betaine aldehyde from choline (cytochrome c reductase route)
Step 1 of 1: Oxygen-dependent choline dehydrogenase, gene betA (Pfl01_5244), UniProt Q3K5H3, EC 1.1.99.1, 1.2.1.8
  choline + A = betaine aldehyde + AH2 [RHEA:17433]
  betaine aldehyde + NAD(+) + H2O = glycine betaine + NADH + 2 H(+) [RHEA:15305]
  Cofactors: FAD
  Function: Involved in the biosynthesis of the osmoprotectant glycine betaine. Catalyzes the oxidation of choline to betaine aldehyde and betaine aldehyde to glycine betaine at the same rate.
  Evidence for the pathway: by sequence model

Sub-pathway: betaine from betaine aldehyde
Step 1 of 1: Betaine aldehyde dehydrogenase, gene betB (Pfl01_5243), UniProt Q3K5H4, EC 1.2.1.8
  betaine aldehyde + NAD(+) + H2O => glycine betaine + NADH + 2 H(+) [RHEA:15305]
  Cofactors: K(+)
  Evidence for the pathway: by sequence model
